Receptor: Cd93
Organism: Mus musculus
Protein name: Complement component C1q receptor

Ligands in cell-cell communication lists:
C1qa (Complement C1q subcomponent subunit A): listed by Baccin 2020, Cain 2020, CellTalkDB, ConnectomeDB2025, LIANA mouse consensus, OmniPath ligrecextra, Skelly 2018; inferred from the human pair; secreted ligand; curators' verdict: not expressed; PMID 10904115, 9476117
Col1a1 (Collagen alpha-1(I) chain): listed by Baccin 2020, Cain 2020, CellTalkDB, LIANA mouse consensus, OmniPath ligrecextra, Skelly 2018; ecm ligand; curators' verdict: correct; PMID 1377218, 16189514
Col1a2 (Collagen alpha-2(I) chain): listed by Baccin 2020, Cain 2020, CellTalkDB, LIANA mouse consensus, OmniPath ligrecextra, Skelly 2018; ecm ligand; curators' verdict: correct; PMID 1377218
Col4a1 (Collagen alpha-1(IV) chain): listed by Baccin 2020, Cain 2020, CellTalkDB, LIANA mouse consensus, OmniPath ligrecextra, Skelly 2018; ecm ligand; curators' verdict: correct; PMID 1377218
Col4a2 (Collagen alpha-2(IV) chain): listed by Baccin 2020, Cain 2020, CellTalkDB, LIANA mouse consensus, OmniPath ligrecextra, Skelly 2018; ecm ligand; curators' verdict: correct; PMID 1377218
Col4a4 (Collagen alpha-4(IV) chain): listed by Baccin 2020, Cain 2020, CellTalkDB, LIANA mouse consensus, OmniPath ligrecextra, Skelly 2018; secreted ligand; curators' verdict: not expressed; PMID 9136074
Mbl2 (Mannose-binding protein C): listed by Baccin 2020, Cain 2020, ConnectomeDB2025, LIANA mouse consensus, OmniPath ligrecextra, Skelly 2018; inferred from the human pair; secreted ligand; curators' verdict: not expressed; PMID 9476117
Col4a3 (Collagen alpha-3(IV) chain): listed by Baccin 2020, Cain 2020, LIANA mouse consensus, OmniPath ligrecextra, Skelly 2018; secreted ligand; curators' verdict: not expressed; PMID 1377218
Col4a6: listed by Baccin 2020, Cain 2020, CellTalkDB, LIANA mouse consensus, Skelly 2018; other ligand; curators' verdict: not expressed; PMID 1377218
F12 (Coagulation factor XII): listed by Baccin 2020, Cain 2020, LIANA mouse consensus, OmniPath ligrecextra, Skelly 2018; secreted ligand; curators' verdict: not expressed; PMID 8710908, 11204562, 16189514
Col4a5 (Collagen alpha-5(IV) chain): listed by Baccin 2020, Cain 2020, LIANA mouse consensus, Skelly 2018; other ligand; curators' verdict: not expressed; PMID 1377218
Kng1 (Kininogen-1): listed by Cain 2020, LIANA mouse consensus, OmniPath ligrecextra; PMID 8710908, 12213329
Kng2: listed by Baccin 2020, LIANA mouse consensus; secreted ligand; curators' verdict: correct; PMID 12213329, 8710908
Mmrn2 (Multimerin-2): listed by ConnectomeDB2025, LIANA mouse consensus; inferred from the human pair; PMID 28671670, 28912033
A0A338P7D0: listed by OmniPath ligrecextra; PMID 8710908, 12213329
B1AVK5: listed by OmniPath ligrecextra; PMID 1377218, 16189514
Igfbp7 (Insulin-like growth factor-binding protein 7): listed by ConnectomeDB2025; inferred from the human pair; PMID 37333140
Il17d: listed by ConnectomeDB2025; PMID 33852831
Q63ZW6: listed by OmniPath ligrecextra; PMID 1377218
Q9CQI1: listed by OmniPath ligrecextra; PMID 9476117
Sftpa1 (Pulmonary surfactant-associated protein A): listed by Baccin 2020; ecm ligand; curators' verdict: correct; PMID 9476117